L-serine biosynthesis in Shewanella sp. (strain MR-4)

Class: Amino-acid biosynthesis

Sub-pathway: L-serine from 3-phospho-D-glycerate
Step 2 of 3: Phosphoserine aminotransferase, gene serC (Shewmr4_1920), UniProt Q0HIX3, EC 2.6.1.52
  O-phospho-L-serine + 2-oxoglutarate = 3-phosphooxypyruvate + L-glutamate [RHEA:14329]
  4-(phosphooxy)-L-threonine + 2-oxoglutarate = (R)-3-hydroxy-2-oxo-4-phosphooxybutanoate + L-glutamate [RHEA:16573]
  Cofactors: pyridoxal 5'-phosphate
  Location: Cytoplasm
  Evidence for the pathway: by sequence model
